Trust the Patient: An Unusual Case of Metabolic Alkalosis
Trust the Patient: An Unusual Case of Metabolic Alkalosis. Melanie Paige Hoenig, et al. Clin J Am Soc Nephrol. 2021 May 8;16(5):800-802. PMC8259474, F1

Potential generation and maintenance phases of the metabolic alkalosis that may develop from a secretory villous adenoma. (A) Generation phase from colonic losses. Normal colonic mucosa features two cell types: the predominant cell is the absorptive cell. Dysfunction of the Cl−/HCO3− exchanger in absorptive cells or activation of the chloride efflux pathway via cystic fibrosis transmembrane conductance regulator in secretory cells could result in significant stool chloride losses. (B) Maintenance phase in the kidney. Kidney tubular response to volume depletion. Angiotensin II (Ang II) promotes reabsorption especially in the proximal tubule by activating the sodium hydrogen exchanger 3 (NHE3) antiporter. Hypokalemia promotes production and excretion of ammonium, which perpetuates the alkalosis. In the distal nephron, there is little remaining sodium and chloride delivery. Elevated intracellular pH activates pendrin, an apical Cl−/HCO3− exchanger, but there is insufficient chloride available for exchange with bicarbonate, thus preventing reversal of the alkalosis.
